Ligand: 7-a,27-Dihydroxycholesterol
Organism: Mus musculus

Receptors in cell-cell communication lists:
- Ppara (Peroxisome proliferator-activated receptor alpha): listed by MEBOCOST; metabolite nuclear receptor